PLD2: pathway-derived functional interactions
Reactome functional interaction network. Organism: Homo sapiens.

- PLD2 acts on [activation] ACAP1, MAPK1, MAPK3.
- PLD2 is acted on by [activation, same complex, shared input] RAC1.
- PLD2 is acted on by [activation, same reaction, shared input] RHOA.
- PLD2 is acted on by [activation] ANGPT1, ARF1, ARF4, ARF6, FCER1A, FCER1G, FYN, IGHE, LPAR1, LPAR2, LPAR3, MS4A2, PRKCA, PRKCB, PRKCG, RALA, SCAMP2, TEK.
- PLD2 is acted on by [catalysis, same complex, shared input] SNCA.
- PLD2 is functionally linked, without direction, to [same complex, shared input] RAC2.
- PLD2 is inhibited by (-) [inhibition] ARFIP2.